Reaction: O2 + Sudan Orange G <-> 2 H2O + Oxidized Sudan Orange G (SABIO-RK)

Bacillus subtilis: laccase (EC 1.10.3.2), cotA (P07788). Source: Enzymatic biotransformation of the azo dye Sudan Orange G with bacterial CotA-laccase (PMID 18938200).
  Sudan Orange G + O2 => H2O + Oxidized Sudan Orange G; rate law Substrate inhibition; recombinant; pH 8, 37 °C; concentration(unknown compound) 1.667e-05 M s^-1, Ki(Sudan Orange G) 0.000474 ± 7.7e-05 M, concentration(Sudan Orange G) 1e-05 to 0.001 M, kcat 0.05 s^-1, Km(Sudan Orange G) 4.4e-05 ± 7e-06 M, Vmax 9.5e-07 mol s^-1 g^-1, kcat/Km(Sudan Orange G) 8000 M^-1 s^-1
  Sudan Orange G + O2 => H2O + Oxidized Sudan Orange G; activated by 2,2'-Azino-bis(3-ethylbenzthiazoline-6-sulfonic acid)